MNXR151577: Galactan galactohydrolase

Reaction: D-galactose (MNXM1108176) = H2O (WATER)
Not balanced or not checked.
Compounds:
- D-galactose (MNXM1108176; chebi:4139), C6H12O6, charge 0, SMILES OC[C@H]1OC(O)[C@H](O)[C@@H](O)[C@H]1O
- H2O (WATER; mnx:WATER), H2O, charge 0, SMILES [H]O[H]
EC numbers: 3.2.1.145 (galactan 1,3-beta-galactosidase); 3.2.1.23 (beta-galactosidase); 3.2.1.M17; 3.2.1.M18

The same reaction in each source database:
- ModelSEED rxn05929 (Galactan galactohydrolase; R01105): H2O = Galactose
